# MTR4-RBM7-ZCCHC8 complex

Organism: Homo sapiens
Source: CORUM
Purification: coimmunoprecipitation
Reference: PMID 21855801

NEXT complex targets promoter upstream transcripts for exosomal degradation (PMID:21855801).

Subunits (3):
- MTREX (Mtr4 exosome RNA helicase): Exosome RNA helicase MTR4
- RBM7 (RNA binding motif protein 7): RNA-binding protein 7
- ZCCHC8 (zinc finger CCHC-type containing 8): Zinc finger CCHC domain-containing protein 8

Synonyms: NEXT complex, Nuclear exosome targeting
